A drug group

Class:
- Cardiovascular agent
- DG01466  Adrenergic receptor antagonist
- DG01465  alpha-Adrenergic receptor antagonist
- DG01460  alpha2-Adrenergic receptor antagonist

This drug group is Yohimbine.
KEGG drug group DG00485

Members:
- D08685  Yohimbine (DCF)
- D06671  Yohimbine hydrochloride (USP)

Comment:
- ATC code: G04BE04
